RARS1 (Homo sapiens): relations recorded in HumanCyc
Pathway Commons derived these pairs by rule from the database's reactions. Any PMIDs belong to those reactions, and may not test the pair.

RARS1 catalyses a step that follows the step catalysed by ADPRH; ASL [PMID 2263616, 6784763, 9256435, 16055448]; SLC3A2 [PMID 9878049, 10903140, 16055448]; SLC7A5; SLC7A6 [PMID 9878049, 10903140, 16055448].
RARS1 catalyses a step that precedes the step catalysed by AK1; AK2 [PMID 5484814, 6182143, 8052601, 8078941, 8188258, 8449960 and 5 more]; AK3; AK4; AK5 [PMID 10215863]; AK7; AK8; AMPD1 [PMID 1429593, 8052601, 8078941, 8188258, 8449960, 9278442 and 5 more]; AMPD2 [PMID 1429593, 7646062, 8052601, 8078941, 8188258, 8449960 and 7 more]; AMPD3 [PMID 1429593, 8052601, 8078941, 8188258, 8449960, 9278442 and 5 more]; NT5C1A [PMID 8967393, 11133996]; NT5C1B [PMID 8052601, 8078941, 8188258, 8449960, 9278442, 11690631 and 5 more]; NT5C2; NT5C3A; NT5E.